Caption: CAP-based mechanism for neuron stimulation differentiation by Trk/Ras/ERK signaling pathway []. IMS, intermembrane space; IMM, inner mitochondrial membrane.
Paper: Utility of Reactive Species Generation in Plasma Medicine for Neuronal Development. Sarmistha Mitra, et al. Biomedicines. 2020 Sep;8(9):348. PMC7555638, F4
Pathway figure: CAP-based mechanism for neuron stimulation differentiation by Trk/Ras/ERK signaling pathway
